Protein: HELLS (helicase, lymphoid specific)
Organism: Homo sapiens
Source: PhosphoSitePlus regulatory sites
Protein type: Apoptosis; EC 3.6.1.-; EC 3.6.4.-; Helicase
UniProt: Q9NRZ9

Modified sites with a known effect (2):
- R309 methylation: YHGTQEErQKLVRNI | domain SNF2-rel_dom | process: carcinogenesis, inhibited | PMID 32994405
- S503 phosphorylation: EKETIELsPTGRPKR | domain SNF2-rel_dom | function: molecular association, regulation; methylation | process: carcinogenesis, induced | protein binding: PRMT5 (disrupted) | note: downregulates methylation of HELLS at R309, promotes stem cell-like properties | PMID 32994405
